EC 1.13.11.68: 9-cis-beta-carotene 9',10'-cleaving dioxygenase

Class: Oxidoreductases (EC 1.-.-.-) > Acting on single donors with incorporation of molecular oxygen (oxygenases). The oxygen incorporated need not be derived from O2 (EC 1.13.-.-) > With incorporation of two atoms of oxygen (EC 1.13.11.-)
Reaction catalysed:
- 9-cis-beta-carotene + O2 = 9-cis-10'-apo-beta-carotenal + beta-ionone
Rhea reactions: 9-cis-beta-carotene + O2 = 9-cis-10'-apo-beta-carotenal + beta-ionone (RHEA:34399)
Comments:
- The enzyme participates in a pathway leading to biosynthesis of strigolactones, plant hormones involved in promotion of symbiotic associations known as arbuscular mycorrhiza.
Cofactors recorded on its proteins: Fe(2+) (2)

Swiss-Prot proteins (2 in 2 organisms):
- Arabidopsis thaliana (Mouse-ear cress): CCD7 (Q7XJM2)
- Oryza sativa subsp. japonica (Rice): CCD7 (Q7XU29)
